curcumin 4',4''-O-beta-D-digentiobioside (cpd24642) in ModelSEED biochemistry

formula C45H60O26, charge 0, mass 1016.0; SMILES COc1cc(/C=C/C(=O)/C=C(O)/C=C/c2ccc(O[C@@H]3O[C@H](CO[C@@H]4O[C@H](CO)[C@@H](O)[C@H](O)[C@H]4O)[C@@H](O)[C@H](O)[C@H]3O)c(OC)c2)ccc1O[C@@H]1O[C@H](CO[C@@H]2O[C@H](CO)[C@@H](O)[C@H](O)[C@H]2O)[C@@H](O)[C@H](O)[C@H]1O; InChIKey QQCCVSOGYVAKGY-KQUFAFJRSA-N

MetaCyc CPD-6626

Formed in:
- curcumin 4'-O-beta-D-gentiobiosyl 4''-O-beta-D-glucoside + UDP-GLUCOSE <=> UDP + H+ + curcumin 4',4''-O-beta-D-digentiobioside (rxn24238, EC 2.4.1.-)
- UDP-glucose + curcumin 4'-O-beta-D-gentiobiosyl 4''-O-beta-D-glucoside <=> UDP + H+ + curcumin 4',4''-O-beta-D-digentiobioside (rxn37280, EC 2.4.1.-)